Ceacam10 (MGI:MGI:1347248)
GO-CAM causal activity model. Organism: Mus musculus.

Annotated activities:
- PR:000037067 acts causally upstream of or within flagellated sperm motility [PMID 15901639]
Other statements:
- PR:000037067 (located in extracellular region (part of seminal vesicle; part of seminal vesicle glandular cell)) [PMID 15901639]